Reaction: simvastatin + H2O = simvastatin hydroxy acid
Mass and charge balanced.
Compounds:
- simvastatin (MNXM21753; chebi:9150), C25H38O5, charge 0, SMILES CCC(C)(C)C(=O)O[C@H]1C[C@@H](C)C=C2C=C[C@H](C)[C@H](CC[C@@H]3C[C@@H](O)CC(=O)O3)[C@H]21
- H2O (WATER; mnx:WATER), H2O, charge 0, SMILES [H]O[H]
- simvastatin hydroxy acid (MNXM21754; chebi:169041), C25H40O6, charge 0, SMILES CCC(C)(C)C(=O)O[C@H]1C[C@@H](C)C=C2C=C[C@H](C)[C@H](CC[C@@H](O)C[C@@H](O)CC(=O)O)[C@H]21

The same reaction in each source database:
- BiGG: H+ + Simvastatin dihydroxy acid form = H2O H2O + Simvastatin lactone form
- MetaCyc: simvastatin lactone + H2O => simvastatin acid + H+
- ModelSEED: H2O + inactive simvastatin = H+ + active simvastatin
- VMH: Water + simvastatin lactone form => h + simvastatin dihydroxy acid form

Names: Conversion of simvastatin pro-drug to active form; Simvastatin hydrolysis; RXN66-332.c

Source identifiers: BiGG SMVHYDROhep, MetaCyc RXN66-332, ModelSEED rxn26968, VMH SMVHYDROhep
MetaNetX MNXR123720
